L-proline biosynthesis in Bifidobacterium adolescentis (strain ATCC 15703 / DSM 20083 / NCTC 11814 / E194a)

Class: Amino-acid biosynthesis

Sub-pathway: L-glutamate 5-semialdehyde from L-glutamate
Step 1 of 2: Glutamate 5-kinase, gene proB (BAD_0243), UniProt A0ZZZ1, EC 2.7.2.11
  L-glutamate + ATP = L-glutamyl 5-phosphate + ADP [RHEA:14877]
  Location: Cytoplasm
  Evidence for the pathway: by sequence model
Step 2 of 2: Gamma-glutamyl phosphate reductase, gene proA (BAD_0901), UniProt A1A1U9, EC 1.2.1.41
  L-glutamate 5-semialdehyde + phosphate + NADP(+) = L-glutamyl 5-phosphate + NADPH + H(+) [RHEA:19541]
  Location: Cytoplasm
  Evidence for the pathway: by sequence model
